Reaction: NADH + 4-phospho-D-erythronate + 2 H(+) = D-erythrose 4-phosphate + NAD(+) + H2O
Mass and charge balanced.
Compounds:
- NADH (MNXM10; chebi:57945), C21H27N7O14P2, charge -2, SMILES NC(=O)C1=CN([C@@H]2O[C@H](COP(=O)([O-])OP(=O)([O-])OC[C@H]3O[C@@H](N4C=NC5=C4N=CN=C5N)[C@H](O)[C@@H]3O)[C@@H](O)[C@H]2O)C=CC1
- 4-phospho-D-erythronate (MNXM1407; chebi:58766), C4H6O8P, charge -3, SMILES O=C([O-])[C@H](O)[C@H](O)COP(=O)([O-])[O-]
- H(+) (MNXM1; mnx:PROTON), H, charge 1, SMILES [H+]
- D-erythrose 4-phosphate (MNXM258; chebi:16897), C4H7O7P, charge -2, SMILES O=C[C@H](O)[C@H](O)COP(=O)([O-])[O-]
- NAD(+) (MNXM8; chebi:57540), C21H26N7O14P2, charge -1, SMILES NC(=O)C1=CC=C[N+]([C@@H]2O[C@H](COP(=O)([O-])OP(=O)([O-])OC[C@H]3O[C@@H](N4C=NC5=C4N=CN=C5N)[C@H](O)[C@@H]3O)[C@@H](O)[C@H]2O)=C1
- H2O (WATER; mnx:WATER), H2O, charge 0, SMILES [H]O[H]

The same reaction in each source database:
- BiGG: 4-Phospho-D-erythronate + 2 H+ + Nicotinamide adenine dinucleotide - reduced = D-Erythrose 4-phosphate + H2O H2O + Nicotinamide adenine dinucleotide
- KEGG: D-Erythrose 4-phosphate + NAD+ + H2O <=> 4-Phospho-D-erythronate + NADH + H+
- MetaCyc: D-erythrose 4-phosphate + NAD+ + H2O => 4-phospho-D-erythronate + NADH + 2 H+
- Rhea: D-erythrose 4-phosphate + NAD(+) + H2O = 4-phospho-D-erythronate + NADH + 2 H(+)
- SABIO-RK: NAD+ + H2O + D-Erythrose 4-phosphate = NADH + H+ + 4-Phospho-D-erythronate
- ModelSEED: H2O + NAD + D-Erythrose4-phosphate = NADH + 2 H+ + 4-Phosphoerythronate
- VMH: Water + Nicotinamide adenine dinucleotide + D-Erythrose 4-phosphate => 2 h + Nicotinamide adenine dinucleotide - reduced + 4-Phospho-D-erythronate

Names: Erythrose 4-phosphate dehydrogenase; D-erythrose 4-phosphate:NAD+ oxidoreductase; E4P dehydrogenase; E4PDH; Epd dehydrogenase; GapB; R01825; d-erythrose 4-phosphate dehydrogenase; erythrose 4-phosphate dehydrogenase; erythrose-4-phosphate dehydrogenase
EC numbers: 1.2.1.72 (erythrose-4-phosphate dehydrogenase)
Source identifiers: BiGG E4PD, KEGG R01825, MetaCyc ERYTH4PDEHYDROG-RXN, Rhea 12056, SABIO-RK 1909, ModelSEED rxn01331, VMH E4PD
MetaNetX MNXR97842
